Pathway figure: Folate transport and folate mediated 1-carbon metabolism in eukaryotic cells (for gene abbreviations and enzyme commission numbers, see  and , respectively)
Paper: Expression of Folate Pathway Genes in Stage III Colorectal Cancer Correlates with Recurrence Status Following Adjuvant Bolus 5-FU-Based Chemotherapy. Elisabeth Odin, et al. Mol Med. 2015;21(1):597-604. PMC4656203, F1
Text mining of the figure suggests these Homo sapiens genes: FPGS, MTHFD2, GGH, MTHFD1L, ALDH1L2, RFC1, AMT, SHMT2, FOLR3, ALDH1L1, GART, ATIC, MTHFS, FTCD, ABCC1, SHMT1

Caption: Schematic representation of folate transport and folate mediated 1-carbon metabolism in eukaryotic cells (for gene abbreviations and enzyme commission numbers, see and , respectively). Before entering the cells, folate polyglutamates are converted to monoglutamates by the enzyme GGH. Transport of folate monoglutamates into the cells may occur through the proton-coupled folate transporter SLC46A1/PCFT, or SLC19A1/RFC-1, which utilizes the organic phosphate (OP−) gradient. Folates also may be transported via an endocytic mechanism by FOLR1, FOLR2 and FOLR3, possibly mediated by SLC46A1/PCFT. Export of folate monoglutamates occurs via ABCC1 and ABCC3. In the cytoplasm, the enzyme FPGS converts folate monoglutamates to polyglutamates, which is an essential step for folate homeostasis. The enzyme GGH is active also in the cytoplasm where it is primarily located to the lysosomes. Folate polyglutamates are considered to be better substrates than monoglutamates for enzymes involved in the folate metabolism. However, in eukaryotic cells the folate metabolism is highly compartmentalized and the distribution of folate cofactors and the extent of folate polyglutamation differ in cytosolic and mitochondrial pools. One-carbon metabolism in mitochondria is needed to generate formate for one-carbon metabolism in the cytoplasm. Two enzyme steps are required to convert 5-formylTHF (leucovorin) to methyleneTHF. The first step is usually catalyzed by MTHFS, which is considered to be “rate-limiting” with regard to the generation of methyleneTHF. 5-formylTHF also may be converted to 5,10-methyleneTHF by the actions of FTCD and SHMT1. Other enzymes involved in the folate metabolism are ALDH1L1, ALDH1L2, AMT, ATIC, FTCD, GART, MTFMT, MTHFD1, MTHFD1L, MTHFD2, SHMT1 and SHMT2. Note that only those proteins encoded by genes analyzed in the present study have been depicted in the figure. Also, some of the gene products, which in the figure are described as active in the cell membrane or cytoplasm, may also be active in mitochondria (for example, SLC19A1/RFC-1, FPGS and MTHFS), or may have dual actions. For instance, AMT in mitochondria also catalyzes the conversion of 5,10-methenylTHF to 5-formylTHF, which subsequently is converted back to 5,10-methenylTHF by MTHFS. THF = tetrahydrofolate, = folate polyglutamate, = folate monoglutamate.
